Olfr1283 (MGI:MGI:3031117)
Organism: Mus musculus
Type: Gene Ontology causal activity model

Annotated activities:
- Or4k77 acts causally upstream of or within G protein-coupled receptor signaling pathway [sequence alignment: PMID 14611657]
- Or4k77 acts causally upstream of or within sensory perception of smell [sequence alignment: PMID 14611657]
- Or4k77 has olfactory receptor activity [sequence alignment: PMID 14611657]
Other statements:
- Or4k77 (located in membrane) [sequence alignment: PMID 14611657]